LRRC8A: innate immunity interactions
Curated in InnateDB. Organism: Homo sapiens.

LRRC8A interacts with ELAVL1 (physical association; LRRC8A rna). anti bait coimmunoprecipitation, epithelial cell, cervical cell line, PMID 19322201
NME2 interacts with LRRC8A (physical association; LRRC8A dna). chromatin immunoprecipitation assay, epithelial cell of lung, lung adenocarcinoma cell line, PMID 25249619